tnfrsf19 (ZFIN:ZDB-GENE-030131-6760)
GO-CAM causal activity model. Organism: Danio rerio.

Annotated activities:
- tnfrsf19 acts causally upstream of or within establishment of endothelial blood-brain barrier [PMID 22340501]
- tnfrsf19 acts causally upstream of or within posterior lateral line neuromast deposition [PMID 24466042]
- tnfrsf19 acts causally upstream of or within sprouting angiogenesis [PMID 22340501]
- tnfrsf19 acts causally upstream of or within posterior lateral line development [PMID 24466042]
- tnfrsf19 has protein binding; input ngfrb [PMID 24466042]